Pathway figure: EGFR signaling pathway []
Paper: Impact of KRAS Mutations on Management of Colorectal Carcinoma. Kevin M. Sullivan, et al. Patholog Res Int. 2011;2011:219309. PMC3062096, F1

Caption: EGFR signaling pathway []. (Reprinted with permission from American Society of Clinical Oncology 2008. All rights reserved.)
